PINX1: innate immunity interactions
Curated in InnateDB. Organism: Homo sapiens.

- EGR1 interacts with PINX1 (physical association; PINX1 dna). chromatin immunoprecipitation assay, prostate cancer cell line, PMID 19032775
- PINX1 interacts with MCRS1 (physical association). affinity chromatography technology, PMID 15044100; coimmunoprecipitation, epithelial cell, embryonic kidney cell line, PMID 15044100; pull down, PMID 15044100
- PINX1 interacts with TERF1 (physical association). affinity chromatography technology, PMID 11701125; two hybrid, PMID 11701125; coimmunoprecipitation, PMID 11701125; affinity chromatography technology, PMID 19164295; anti bait coimmunoprecipitation, epithelial cell, cervical cancer cell line, PMID 11701125; pull down, epithelial cell, cervical cancer cell line, PMID 11701125
- TERT interacts with PINX1 (physical association). affinity chromatography technology, PMID 11701125; anti tag coimmunoprecipitation, PMID 15381700; coimmunoprecipitation, epithelial cell, connective tissue, PMID 11701125